2,3-dihydroxy-2,3-dihydrophenylpropionate dehydrogenase
KEGG ortholog K05711
Symbol: hcaB
EC: 1.3.1.87

## Reactions catalysed
* cis-3-(Carboxy-ethyl)-3,5-cyclo-hexadiene-1,2-diol + NAD+ <=> 3-(2,3-Dihydroxyphenyl)propanoate + NADH + H+ (R06784)
* cis-3-(3-Carboxyethenyl)-3,5-cyclohexadiene-1,2-diol + NAD+ <=> trans-2,3-Dihydroxycinnamate + NADH + H+ (R06785)

## Pathways
* Phenylalanine metabolism (map00360)
* Metabolic pathways (map01100)
* Microbial metabolism in diverse environments (map01120)
* Degradation of aromatic compounds (map01220)

## Modules
* Trans-cinnamate degradation, trans-cinnamate => acetyl-CoA (M00545)

## Functional classification
* Enzymes > 1. Oxidoreductases > 1.3  Acting on the CH-CH group of donors > 1.3.1  With NAD+ or NADP+ as acceptor > 1.3.1.87  3-(cis-5,6-dihydroxycyclohexa-1,3-dien-1-yl)propanoate dehydrogenase
* Dioxygenases [br01602.html] > Dioxygenases in aromatic ring cleavage

## Genes in model organisms
* Escherichia coli K-12 MG1655: hcaB

## Cross-references
* COG: COG1028
* GO: 0018498

## References
* Diaz E et al. Characterization of the hca cluster encoding the dioxygenolytic pathway for initial catabolism of 3-phenylpropionic acid in Escherichia coli K-12. J Bacteriol 180:2915-23 (1998) PMID:9603882
